Source: MetaCyc pathway diagram

Processes:
1. a dodecanoyl-[acp] + α-Kdo-(2->4)-α-Kdo-(2->6)-lipid IVA => α-Kdo-(2->4)-α-Kdo-(2->6)-(lauroyl)-lipid IVA + acyl-carrier protein
   catalysed by: LpxL [plasma membrane] (inhibited by lauroyl-CoA [plasma membrane])
2. a myristoyl-[acp] + α-Kdo-(2->4)-α-Kdo-(2->6)-(lauroyl)-lipid IVA => α-D-Kdo-(2→4)-α-D-Kdo-(2→6)-lipid A + acyl-carrier protein
   catalysed by: LpxM [plasma membrane]

The pathway described above is: (Kdo)2-lipid A biosynthesis (E. coli)

Identifier: KDO-LIPASYN-PWY
